Organism: Pseudomonas aeruginosa PAO1
Location: Cytoplasmic
General function: cellular protein metabolic process, translation
Specific function: structural constituent of ribosome

Protein: 50S ribosomal protein L32 (rpmF, PA2970)